Organism: Homo sapiens

Regulation collected from pathway and interaction resources:
- AR (Androgen receptor) regulates transcription of [this gene product] [HTRIdb; PMID 20610535]
- FOXP3 (Forkhead box protein P3) regulates transcription of [this gene product] [HTRIdb; PMID 20554955]
- 11954197 acts on [this gene product] [Guide2Pharma; PMID 21796211, 21796212]
- 107722 acts on [this gene product] [Guide2Pharma; PMID 21796211]
- 123976 acts on [this gene product] [Guide2Pharma; PMID 21796211]
- 15907756 acts on [this gene product] [Guide2Pharma; PMID 21796211]
- 473141 acts on [this gene product] [Guide2Pharma; PMID 21796211]
- 473142 acts on [this gene product] [Guide2Pharma; PMID 21796211]
- 52931518 acts on [this gene product] [Guide2Pharma; PMID 21796211]
- 65094 acts on [this gene product] [Guide2Pharma; PMID 21796211]
- Binding partners, no direction known: MTA1 [HPRD, SPIKE; PMID 16169070]

Intercellular roles and location: cell surface, extracellular, intracellular, plasma membrane, plasma membrane transmembrane, receptor, transmembrane

Target: GPR183
Identifier: P32249
Protein name: G protein-coupled receptor 183